Dihydrotricetin (cpd03507) in ModelSEED biochemistry

formula C15H12O7, charge 0, mass 304.0; SMILES O=C1C[C@@H](c2cc(O)c(O)c(O)c2)Oc2cc(O)cc(O)c21; InChIKey USQXPEWRYWRRJD-LBPRGKRZSA-N

Synonyms: (2S)-3',4',5'-pentahydroxyflavanone; (2S)-5,7,3',4',5'-pentahydroxyflavanone; (2S)-5,7-bis(oxidanyl)-2-[3,4,5-tris(oxidanyl)phenyl]-2,3-dihydrochromen-4-one; (2S)-5,7-dihydroxy-2-(3,4,5-trihydroxyphenyl)-2,3-dihydro-4H-chromen-4-one; (2S)-dihydrotricetin; 3',4',5'-pentahydroxyflavanone; 5,7,3',4',5'-pentahydroxyflavanone; Pentahydroxyflavanone

KEGG C05911; MetaCyc CPD-7214; ChEBI 48026

Formed in:
- 2 NADPH + 2 O2 + 2 H+ + Naringenin => 2 NADP + Dihydrotricetin (rxn01766, EC 1.14.13.88)
- NADPH + O2 + H+ + Eriodictyol => H2O + NADP + Dihydrotricetin (rxn03353, EC 1.14.13.88)
- 2 NADPH + 2 O2 + 2 H+ + Naringenin => 2 H2O + 2 NADP + Dihydrotricetin (rxn06166, EC 1.14.13.88)
- 2 NADPH + 2 O2 + 2 H+ + Naringenin => 2 H2O + 2 NADP + Dihydrotricetin (rxn37759, EC 1.14.13.88)
- O2 + Eriodictyol + Reduced flavin <=> H2O + H+ + Dihydrotricetin + Flavin (rxn43803)
- 2 O2 + Naringenin + 2 Reduced flavin <=> 2 H2O + 2 H+ + Dihydrotricetin + 2 Flavin (rxn43916, EC 1.14.14.81)
- O2 + Eriodictyol + reduced [NADPH--hemoprotein reductase] <=> H2O + H+ + Dihydrotricetin + oxidized [NADPH--hemoprotein reductase] (rxn54987)
- 2 O2 + Naringenin + 2 reduced [NADPH--hemoprotein reductase] <=> 2 H2O + 2 H+ + Dihydrotricetin + 2 oxidized [NADPH--hemoprotein reductase] (rxn54988)
Consumed in:
- O2 + 2-Oxoglutarate + Dihydrotricetin => CO2 + Succinate + Ampelopsin (rxn03414, EC 1.14.11.9)
- O2 + 2-Oxoglutarate + Dihydrotricetin => H2O + CO2 + Succinate + H+ + Tricetin (rxn04406, EC 1.14.11.22)